Pathway figure: Valine, leucine, and isoleucine yield precursors for branched-chain fatty acid synthesis The red arrow in the pathway refers to the significant enzymes that belong to clusters 3 or 4
Paper: Integrated omics analyses reveal the details of metabolic adaptation of Clostridium thermocellum to lignocellulose-derived growth inhibitors released during the deconstruction of switchgrass. Suresh Poudel, et al. Biotechnol Biofuels. 2017;10:14. PMC5223564, F5
Candidate Homo sapiens genes, from OCR of the figure and alias matching: NDUFAB1, CPAT1, HSD17B8, ELDR, PIKFYVE, FANCB

Caption: Valine, leucine, and isoleucine yield precursors for branched-chain fatty acid synthesis The red arrow in the pathway refers to the significant enzymes that belong to clusters 3 or 4. The green arrow refers to the significant enzymes that belong to clusters 1 and 2. The blue arrow refers to the enzymes that were detected in mass spectrometry but were not significantly changing over time. 1. Acetolactate synthase Cthe_2516, 2517, 2714; 2. Ketol-acid reductoisomerase Cthe_2518; 3. Dihydroxy-acid dehydratase Cthe_2713; 4. 2-Isopropylmalate synthase Cthe_1391, 2519; 5. 3-Isopropylmalate dehydratase Cthe_2210, 2211; 6. 3-Isopropylmalate dehydrogenase Cthe_2209; 7. Branched-chain amino acid aminotransferase Cthe_0856; 8. Branched-chain keto acid dehydrogenase Cthe_0547*—possible new functional annotation []—Fatty acid synthase enzymes (Fab H,G,J,I reported in Additional File : Table S7
